Klotho (gene KL, UniProt Q9UEF7, HMDBP07765, locus 13q12); also called Klotho peptide

Organism: Homo sapiens
EC: 3.2.1.31
Location: Klotho peptide:Secreted
General function: Involved in hydrolase activity, hydrolyzing O-glycosyl compounds
Specific function: May have weak glycosidase activity towards glucuronylated steroids. However, it lacks essential active site Glu residues at positions 239 and 872, suggesting it may be inactive as a glycosidase in vivo. May be involved in the regulation of calcium and phosphorus homeostasis by inhibiting the synthesis of active vitamin D (By similarity). Essential factor for the specific interaction between FGF23 and FGFR1 (By similarity). The Klotho peptide generated by cleavage of the membrane-bound isoform may be an anti-aging circulating hormone which would extend life span by inhibiting insulin/IGF1 signaling (By similarity).
Domains: Glyco_hydro_1 (PF00232)

Reactions:
A beta-D-glucuronoside + Water = D-Glucuronic acid + an alcohol (experimental data)
Water + beta-D-Glucuronoside = D-Glucuronic acid + Alcohol (experimental data; R01478)

Associated metabolites:
Calcium; Propyl alcohol; 1-Butanol; Isobutanol; 1-Pentanol; 1-Hexanol; Isopropyl alcohol; Water; D-Glucuronic acid

Pathways:
Endocrine and other factor-regulated calcium reabsorption (map04961); Pentose and glucuronate interconversions (map00040); Starch and sucrose metabolism (map00500)

Gene Ontology:
Biological process: positive regulation of MAPKKK cascade by fibroblast growth factor receptor signaling pathway; positive regulation of bone mineralization; insulin receptor signaling pathway; acute inflammatory response; carbohydrate metabolic process; fibroblast growth factor receptor signaling pathway; aging; energy reserve metabolic process
Cellular component: extracellular region; integral to plasma membrane; extracellular space; integral to membrane
Function: ion binding; hydrolase activity, hydrolyzing o-glycosyl compounds; cation binding; binding; catalytic activity; hydrolase activity; hydrolase activity, acting on glycosyl bonds
Molecular function: cation binding; signal transducer activity; beta-glucuronidase activity; beta-glucosidase activity; vitamin D binding
Process: carbohydrate metabolic process; primary metabolic process; metabolic process

References:
PMID 16959974, PMID 15057823, PMID 11043382, PMID 9363890, PMID 9464267, PMID 10631108, PMID 11162628, PMID 15135068, PMID 11792841, PMID 15677572